Fatty acid biosynthesis in Mycolicibacterium smegmatis (strain ATCC 700084 / mc(2)155) (Mycobacterium smegmatis)

Class: Lipid metabolism

Member: Malonyl CoA-acyl carrier protein transacylase, gene fabD (MSMEG_4325), UniProt A0R0B2, EC 2.3.1.39
  holo-[ACP] + malonyl-CoA = malonyl-[ACP] + CoA [RHEA:41792]
Member: Medium/long-chain-fatty-acid--CoA/3-oxocholest-4-en-26-oate--CoA ligase, gene fadD19 (MSMEG_5914), UniProt A0R4Q2, EC 6.2.1.2, 6.2.1.3, 6.2.1.42
  a medium-chain fatty acid + ATP + CoA => a medium-chain fatty acyl-CoA + AMP + diphosphate [RHEA:48340]
  a long-chain fatty acid + ATP + CoA => a long-chain fatty acyl-CoA + AMP + diphosphate [RHEA:15421]
  (25S)-3-oxocholest-4-en-26-oate + ATP + CoA => (25S)-3-oxocholest-4-en-26-oyl-CoA + AMP + diphosphate [RHEA:29291]
  Evidence for the pathway: curator inference (PMID:27164074)
Member: Mycocerosic acid synthase-like polyketide synthase, gene pks5 (MSMEG_4727), UniProt A0R1E8, EC 2.3.1.-
  Location: Cell membrane; Lipid-anchor
  Function: Polyketide synthase involved in the biosynthesis of 2,4-dimethyl-2-eicosenoic acid, a lipid component of the lipooligosaccharides (LOS) which are not located at the bacterial surface but rather in deeper compartments of the cell envelope of M.smegmatis.
  Evidence for the pathway: experimental (PMID:19181796)
